Gluconeogenesis in Mannheimia succiniciproducens (strain KCTC 0769BP / MBEL55E)

Class: Carbohydrate biosynthesis

Member: Fructose-1,6-bisphosphatase class 1, gene fbp (MS1615), UniProt Q65S38, EC 3.1.3.11
  beta-D-fructose 1,6-bisphosphate + H2O = beta-D-fructose 6-phosphate + phosphate [RHEA:11064]
  Cofactors: Mg(2+)
  Location: Cytoplasm
  Evidence for the pathway: by sequence model
Member: Phosphoenolpyruvate carboxykinase (ATP), gene pckA (MS2293), UniProt Q65Q60, EC 4.1.1.49
  oxaloacetate + ATP = phosphoenolpyruvate + ADP + CO2 [RHEA:18617]
  Cofactors: Mn(2+)
  Location: Cytoplasm
  Evidence for the pathway: by sequence model
Member: Glucose-6-phosphate isomerase, gene pgi (MS1181), UniProt Q65TC2, EC 5.3.1.9
  alpha-D-glucose 6-phosphate = beta-D-fructose 6-phosphate [RHEA:11816]
  Location: Cytoplasm
  Function: Catalyzes the reversible isomerization of glucose-6-phosphate to fructose-6-phosphate.
  Evidence for the pathway: by sequence model
